OptFlux repository model iMA871: Biomass reactions - RNA formation
Organism: an organism that the file does not name
1 reaction and 21 genes.

reaction | equation | compartment | EC | gene rule | PMID
1019: DNA-directed RNA polymerase | 4.33 H2O_H2O + 0.773 AMP_C10H14N5O7P + 0.931 GMP_C10H14N5O8P + 0.616 UMP_C9H13N2O9P + 0.773 CMP_C9H14N3O8P + 7.423 ATP_C10H16N5O13P3 => 7.424 Orthophosphate_H3O4P + Ribonucleic acid + 7.424 ADP_C10H15N5O10P2 | cytoplasm | 2.7.7.6 | (((((((((((((((((((g196819 and g36183) and g171679) and g143936) and g205564) and g205506) and g52135) and g206792) and g128750) and g176941) and g128642) and g55936) and g39394) and g54460) and g190142) and g211641) and g57188) and g40356) and g48809) and g48810) and g55082 | -

Genes: g196819, g36183, g171679, g143936, g205564, g205506, g52135, g206792, g128750, g176941, g128642, g55936, g39394, g54460, g190142, g211641, g57188, g40356, g48809, g48810, g55082